# INO80 complex subunit B
KEGG ortholog K11666
Symbol: INO80B, ZNHIT4, PAPA1

## Pathways
  ATP-dependent chromatin remodeling (map03082)

## Functional classification
  KEGG Orthology (KO) > Brite Hierarchies > Protein families: genetic information processing > Chromosome and associated proteins
  Chromosome and associated proteins > Eukaryotic type > Chromatin remodeling factors > INO80 complex

## Genes in model organisms
  Homo sapiens (human): INO80B
  Mus musculus (house mouse): Ino80b
  Drosophila melanogaster (fruit fly): CG10395
  Rattus norvegicus (rat): Ino80b
  Danio rerio (zebrafish): ino80b

## References
  Jin J et al. A mammalian chromatin remodeling complex with similarities to the yeast INO80 complex. J Biol Chem 280:41207-12 (2005) doi:10.1074/jbc.M509128200
  Kuroda TS et al. A novel nucleolar protein, PAPA-1, induces growth arrest as a result of cell cycle arrest at the G1 phase. Gene 340:83-98 (2004) doi:10.1016/j.gene.2004.05.025
